HcpR - Bacteroidaceae
Bacteroidaceae, RegPrecise 3

Biological process: Nitrosative stress response
Effector: Nitric oxide
Regulator family: CRP
Regulator type: Transcription factor
Regulation mode: activator
Genomes: Bacteroides thetaiotaomicron VPI-5482 (1 genes); Bacteroides fragilis NCTC 9343 (2 genes); Bacteroides ovatus ATCC 8483 (1 genes); Bacteroides uniformis ATCC 8492 (2 genes); Bacteroides vulgatus ATCC 8482 (3 genes); Bacteroides dorei DSM 17855 (3 genes); Bacteroides plebeius DSM 17135 (3 genes); Bacteroides cellulosilyticus DSM 14838 (2 genes); Bacteroides coprophilus DSM 18228 (3 genes)
Most common sites: TTGTAACATTGGTTACAG, CTGTAACATATGGTACAA, TTGTACCATATGTTACAG, ATGTAACATTGGTTACAA, CTGTAACATTGGTTACAA, CTGTCACGAATGTTACAT

Regulated gene orthologs, most conserved first:
- hcp (Hydroxylamine reductase (EC 1.7.-.-)): 9 of 9 genomes (BT_0687, BF2204, BACOVA_02390, BACUNI_04425, BVU_2981, BACDOR_04541, BACPLE_00933, BACCELL_02847, BACCOPRO_00666)
- hcpR (Hcp transcriptional regulator HcpR, Crp family): 6 of 9 genomes (BACUNI_04426, BVU_2982, BACDOR_04542, BACPLE_00934, BACCELL_02846, BACCOPRO_00665)
- dnrN (Nitric oxide-dependent regulator DnrN or NorA): 5 of 9 genomes (BF3316, BVU_2980, BACDOR_04540, BACPLE_01452, BACCOPRO_02571)
